# Ptprr (protein tyrosine phosphatase receptor type R)

Organism: Mus musculus
Source: PhosphoSitePlus regulatory sites

Modified sites with a known effect (2):
- S231 phosphorylation: GLQERRGsNVSLTLD | function: intracellular localization; enzymatic activity, inhibited | process: transcription, induced; signaling pathway regulation | note: phosphorylation of PTP-SL at S231 induces nuclear localization of MAPK. | PMID 24497609
- T253 phosphorylation: EPFVAVStPREKVAM | function: molecular association, regulation | PMID 9857190

Protein type: EC 3.1.3.48; Membrane protein, integral; Motility/polarity/chemotaxis; PHOSPHATASE; Receptor protein phosphatase, tyrosine
UniProt: Q62132-2
